MNXR125856: oxaloacetate keto-enol-isomerase

Reaction: enol-oxaloacetate (MNXM163366) = oxaloacetate (MNXM46)
Mass and charge balanced.
Compounds:
- enol-oxaloacetate (MNXM163366; chebi:17479), C4H2O5, charge -2, SMILES O=C([O-])/C=C(\O)C(=O)[O-]
- oxaloacetate (MNXM46; chebi:16452), C4H2O5, charge -2, SMILES O=C([O-])CC(=O)C(=O)[O-]
EC numbers: 5.3.2.2 (oxaloacetate tautomerase)

The same reaction in each source database:
- KEGG R00363 (oxaloacetate keto-enol-isomerase): Oxaloacetate <=> 2-Hydroxyethylenedicarboxylate
- MetaCyc OXALOACETATE-TAUTOMERASE-RXN: oxaloacetate <= enol-oxaloacetate
- Rhea 16021: oxaloacetate = enol-oxaloacetate
- ModelSEED rxn00266 (Oxaloacetate keto-enol-isomerase; R00363; oxalacetic keto-enol isomerase; oxaloacetate keto-enol-isomerase; oxaloacetate tautomerase): Oxaloacetate = enol-Oxaloacetate
